Reaction: ATP + S-Methyl-L-cysteine + alpha-Aminoethylglutarate <-> ADP + Phosphate + alpha-Aminoethylglutaryl-S-methyl-L-cysteine (SABIO-RK)

Rattus norvegicus: glutamate---cysteine ligase (EC 6.3.2.2).
  - alpha-Aminoethylglutarate + ATP + S-Methyl-L-cysteine => ADP + Phosphate + alpha-Aminoethylglutaryl-S-methyl-L-cysteine; rate law Michaelis-Menten; pH 8.2, 37 °C; concentration(alpha-Aminoethylglutarate) 0.02 M, concentration(S-Methyl-L-cysteine) 0 to 0.01 M, Km(S-Methyl-L-cysteine) 0.00053 M, concentration(ATP) 0.005 M, Vmax 0.0023 katal g^-1